EC 2.7.1.74: deoxycytidine kinase (BRENDA) (part 6 of 7)

Nagai, S.; Takenaka, K.; Nachagari, D.; Rose, C.; Domoney, K.; Sun, D.; Sparreboom, A.; Schuetz, J.D. Deoxycytidine kinase modulates the impact of the ABC transporter ABCG2 on clofarabine cytotoxicity (2011), Cancer Res., 71, 1781-1791.
Organisms: Homo sapiens
Natural substrates and products: ATP + clofarabine -> ADP + clofarabine 5'-phosphate
Cofactors: ATP
Metals and ions: Mg2+ (required)
Activators (+): protein transporter ABCG2 (the ABC transporter activates the enzyme and reduces intracellular accumulation of clofarabine)
Specific activity: relative enzyme activity in different cancer cell lines, overview
Function: physiological function (deoxycytidine kinase modulates the impact of the ABC transporter ABCG2 on clofarabine cytotoxicity in Saos-2 cells and OCI-AML3 cells, ABCG2 primarily effluxes clofarabine, but not chlorfarabine-monophosphate, overview)
Localisation: cytosol
Source tissue: HL-60 cell; Kasumi-1 cell; KG-1 cell; M-07E cell; ML-2 cell; MV4-11 cell; NB-4 cell; OCI-AML3 cell; SAOS-2 cell; THP-1 cell; U-937 cell
Variants: cotruction of a loss-of--function mutant dCK containing an altered ATP-binding site
Cloning: quantitative RT-PCR enzyme expression analysis in Saos-2 cells and OCI-AML3 cells, and overexpression of wild-type and mutant enzymes in Saos2 cells, overview
Names used: dCK

Weng, T.; Karmouty-Quintana, H.; Garcia-Morales, L.J.; Molina, J.G.; Pedroza, M.; Bunge, R.R.; Bruckner, B.A.; Loebe, M.; Seethamraju, H.; Blackburn, M.R. Hypoxia-induced deoxycytidine kinase expression contributes to apoptosis in chronic lung disease (2013), FASEB J., 27, 2013-2026.
Organisms: Homo sapiens, Mus musculus
Protein: Ada-/- mice [Mus musculus]
Substrates and products: NTP + deoxyadenosine -> NDP + dAMP [Mus musculus, Homo sapiens]; NTP + deoxycytidine -> NDP + dCMP [Homo sapiens]
Function: malfunction (inhibition of the enzyme results in diminished dAdomediated apoptosis in the lungs) [Homo sapiens]; malfunction (inhibition of the enzyme results in diminished deoxyadenosine-mediated apoptosis in the lungs) [Mus musculus]; physiological function (deoxycitidine kinase is a major enzyme for deoxyadenosine phosphorylation. Hypoxia-induced deoxycytidine kinase expression contributes to apoptosis in chronic lung disease, hypoxia is a regulator of the enzyme) [Homo sapiens]; physiological function (deoxycitidine kinase is a major enzyme for deoxyadenosine phosphorylation. Hypoxia-induced deoxycytidine kinase expression contributes to apoptosis in chronic lung disease, hypoxia is a regulator of the enzyme. Activating the dAdo-DCK-dATP pathway directly results in increased apoptosis in the lungs of mice with air-space enlargement, the dAdo-DCK pathway is activated in the lungs of Ada-/- mice, overview) [Mus musculus]
Expression: up-regulated (the enzyme is hypoxia-induced) [Mus musculus, Homo sapiens]
Source tissue: MLE-12 cell [Mus musculus]; pulmonary epithelial cell [Mus musculus, Homo sapiens]
Variants: for enzyme knockout, MLE12 cells are transfected with DCK siRNA [Mus musculus]
Cloning: quantitative RT-PCR expression analysis [Mus musculus, Homo sapiens]
Names used: dCK [Mus musculus, Homo sapiens]

Hazra, S.; Konrad, M.; Lavie, A. The sugar ring of the nucleoside is required for productive substrate positioning in the active site of human deoxycytidine kinase (dCK): implications for the development of dCK-activated acyclic guanine analogues (2010), J. Med. Chem., 53, 5792-5800.
Organisms: Homo sapiens
Protein: DCK (P27707)
Natural substrates and products: ATP + deoxyadenosine -> ADP + dAMP; ATP + deoxycytidine -> ADP + dCMP; ATP + deoxyguanosine -> ADP + dGMP; UTP + deoxyadenosine -> UDP + dAMP; UTP + deoxycytidine -> UDP + dCMP; UTP + deoxyguanosine -> UDP + dGMP
Substrates and products: the human enzyme is not active with the acyclic guanine analogue acyclovir. Acyclovir binds at the dCK active site, but does so adopting a nonproductive conformation. Despite binding ACV, the enzyme remains in the open, inactive state, overview. dCK would phosphorylate acyclic guanine analogs if they can induce a similar rotation
Cofactors: ATP; UTP
Metals and ions: Mg2+ (required)
Crystal structure: dCK in complex with acyclovir at the nucleoside phosphoryl acceptor site, and UDP at the phosphoryl donor site, hanging drop vapour diffusion method, 20 mg/ml protein with 5 mM UDP and 5 mM acyclovir is mixed with reservoir solution containing 0.90-1.5 M trisodium citrate dihydrate and 100 mM HEPES, pH 7.5, 12°C, X-ray diffraction structure determination and analysis at 2.1 A resolution, molecular replacement
Names used: dCK

Shu, C.J.; Campbell, D.O.; Lee, J.T.; Tran, A.Q.; Wengrod, J.C.; Witte, O.N.; Phelps, M.E.; Satyamurthy, N.; Czernin, J.; Radu, C.G. Novel PET probes specific for deoxycytidine kinase (2010), J. Nucl. Med., 51, 1092-1098.
Organisms: Homo sapiens, Mus musculus, Mus musculus C57/BL6J
Natural substrates and products: ATP + deoxyadenosine -> ADP + dAMP [Mus musculus, Homo sapiens, Mus musculus C57/BL6J]; ATP + deoxycytidine -> ADP + dCMP [Mus musculus, Homo sapiens, Mus musculus C57/BL6J]; ATP + deoxyguanosine -> ADP + dGMP [Mus musculus, Homo sapiens, Mus musculus C57/BL6J]
Substrates and products: ATP + 1-(2'-deoxy-2'-fluoro-beta-D-arabinofuranosyl)cytosine -> ADP + 1-(2'-deoxy-2'-fluoro-beta-D-arabinofuranosyl)cytosine monophosphate [Mus musculus, Homo sapiens]; ATP + 1-(2'-deoxy-2'-fluoro-beta-L-arabinofuranosyl)-5-bromocytosine -> ADP + 1-(2'-deoxy-2'-fluoro-beta-L-arabinofuranosyl)-5-bromocytosine monophosphate [Mus musculus, Homo sapiens]; ATP + 1-(2'-deoxy-2'-fluoro-beta-L-arabinofuranosyl)-5-chlorocytosine -> ADP + 1-(2'-deoxy-2'-fluoro-beta-L-arabinofuranosyl)-5-chlorocytosine monophosphate [Mus musculus, Homo sapiens]; ATP + 1-(2'-deoxy-2'-fluoro-beta-L-arabinofuranosyl)-5-methylcytosine -> ADP + 1-(2'-deoxy-2'-fluoro-beta-L-arabinofuranosyl)-5-methylcytosine monophosphate [Mus musculus, Homo sapiens]; ATP + clofarabine -> ADP + clofarabine 5'-phosphate [Mus musculus, Homo sapiens, Mus musculus C57/BL6J]; 1-(2'-deoxy-2'-fluoro-beta-D-arabinofuranosyl)uracil is no substrate. But 1-(2'-deoxy-2'-fluoro-beta-D-arabinofuranosyl)cytosine can be converted to 1-(2'-deoxy-2'-fluoro-beta-D-arabinofuranosyl)uracil by cytidine deaminase [Mus musculus, Homo sapiens, Mus musculus C57/BL6J]
Cofactors: ATP [Mus musculus, Homo sapiens]
Metals and ions: Mg2+ (required) [Mus musculus, Homo sapiens]
KM: 0.00061 mM for 1-(2'-deoxy-2'-fluoro-beta-L-arabinofuranosyl)-5-chlorocytosine (pH 7.6, 37°C, recombinant enzyme) [Homo sapiens]; 0.00076 mM for 1-(2'-deoxy-2'-fluoro-beta-D-arabinofuranosyl)cytosine (pH 7.6, 37°C, recombinant enzyme) [Homo sapiens]; 0.00102 mM for 1-(2'-deoxy-2'-fluoro-beta-L-arabinofuranosyl)-5-methylcytosine (pH 7.6, 37°C, recombinant enzyme) [Homo sapiens]; 0.00654 mM for 1-(2'-deoxy-2'-fluoro-beta-L-arabinofuranosyl)-5-bromocytosine (pH 7.6, 37°C, recombinant enzyme) [Homo sapiens]
Function: metabolism (deoxycytidine kinase is a rate-limiting enzyme in the deoxyribonucleoside salvage pathway) [Mus musculus, Homo sapiens]; biodistribution of cytosine derivative substrates in mouse healthy and malignant tissues, overview [Mus musculus]
Localisation: cytosol [Mus musculus, Homo sapiens]
Source tissue: dCK-negative L1210-10K tumors [Mus musculus]
pH optimum: 7.6 (assay at) [Mus musculus, Homo sapiens]
Temperature optimum: 37 °C (assay at) [Mus musculus, Homo sapiens]
Application: pharmacology (the enzyme is a critical determinant of therapeutic activity for several nucleoside analogue prodrugs) [Mus musculus, Homo sapiens]
Names used: dCK [Mus musculus, Homo sapiens]

Neschadim, A.; Wang, J.; Sato, T.; Fowler, D.; Lavie, A.; Medin, J. Cell fate control gene therapy based on engineered variants of human deoxycytidine kinase (2012), Mol. Ther., 20, 1002-1013.
Organisms: Homo sapiens
Function: malfunction (mechanisms of cell killing by activated bromovinyl-deoxyuridine in Jurkat cells expressing thymidine-activating deoxycytidine kinase, cell fate control gene therapy strategy, overview. Tumor formation is repressed by dCK-based cell fate control gene therapy strategy in vivo in a xenogeneic murine model and thymidine-activating dCK mutant increased survival in a stringent model of T cell leukemia)
Variants: D133A (site-directed mutagenesis, the mutant is active with thymidine derivatives, in contrast to the wild-type enzyme); mutants of dCK with rationally designed active sites, that make them thymidine-activating, are stably introduced into cells by recombinant lentiviral vectors. Transduced cells maintain growth kinetics and function. These dCK mutants efficiently activate bromovinyl-deoxyuridine, L-deoxythymidine, and L-deoxyuridine, which are otherwise not toxic to wild-type cells, overview. Mutant dCK-expressing Jurkat, Molt-4, and U87-MG cells could be efficiently eliminated in vitro and in xenogeneic leukemia and tumor models in vivo; R104M (site-directed mutagenesis, the mutant is active with thymidine derivatives, in contrast to the wild-type enzyme); R104M/D133A/S74E (site-directed mutagenesis, the mutant is active with thymidine derivatives, in contrast to the wild-type enzyme); S74E (site-directed mutagenesis, the mutant is active with thymidine derivatives, in contrast to the wild-type enzyme)
Cloning: overexpression of wild-type and mutant enzymes in Jurkat, Molt-4, and U87-MG cells
Names used: dCK; deoxycytidine kinase

Yang, C.; Lee, M.; Hao, J.; Cui, X.; Guo, X.; Smal, C.; Bontemps, F.; Ma, S.; Liu, X.; Engler, D.; Parker, W.B.; Xu, B. Deoxycytidine kinase regulates the G2/M checkpoint through interaction with cyclin-dependent kinase 1 in response to DNA damage (2012), Nucleic Acids Res., 40, 9621-9632.
Organisms: Homo sapiens
Natural substrates and products: dCK interacts with cyclin-dependent kinase 1 (Cdk1) and the interaction inhibits Cdk1 activity both in vitro and in vivo
Activators (+): the enzyme is activated in response to DNA damage. The ataxia-telangiectasia-mutated (ATM) kinase phosphorylates dCK on Serine 74 to activate it in response to DNA damage
Function: physiological function (deoxycytidine kinase (dCK) is a rate limiting enzyme critical for phosphorylation of endogenous deoxynucleosides for DNA synthesis and exogenous nucleoside analogues for anticancer and antiviral drug actions. The enzyme is activated in response to DNA damage. Deoxycytidine kinase regulates the G2/M checkpoint through interaction with cyclin-dependent kinase 1 in response to DNA damagereqquiring its phosphorylation at Ser74, overview)
Localisation: cytosol
Source tissue: GM0536 cell
Post-translational modification: phosphoprotein (the ataxia-telangiectasia-mutated kinase phosphorylates the enzyme on Ser74 to activate it in response to DNA damage, required in vivo and in vitro. Ser74 phosphorylation is required for initiation of the G2/M checkpoint)
Variants: stable enzyme knockout in HeLa cells by expression of dCK-siRNA or shRNA; S74A (site-directed mutagenesis); S74E (site-directed mutagenesis)
Names used: dCK

Smal, C.; Ntamashimikiro, S.; Arts, A.; Van Den Neste, E.; Bontemps, F. Influence of phosphorylation of THR-3, SER-11, and SER-15 on deoxycytidine kinase activity and stability (2010), Nucleosides Nucleotides Nucleic Acids, 29, 404-407.
Organisms: Homo sapiens
Function: physiological function (deoxycytidine kinase is a key enzyme in the salvage of deoxyribonucleosides and in the activation of several anticancer and antiviral nucleoside analogues)
Source tissue: lymphocyte (leukemic)
Post-translational modification: phosphoprotein (the enzyme contains four in vivo phosphorylation sites: Thr3, Ser11, Ser-15, and Ser74. Phosphorylation of Ser74, the major phosphorylated residue, strongly influences dCK activity in vivo. Phosphorylation of the three other sites, located in the N-terminal extremity of the protein, does not significantly modify enzyme activity, but phosphorylation of Thr3 can promote enzyme stability)
Variants: S11A (site-directed mutagenesis, replacement of the phosphorylation site); S11E (site-directed mutagenesis, replacement of the phosphorylation site); S15A (site-directed mutagenesis, replacement of the phosphorylation site); S15E (site-directed mutagenesis, replacement of the phosphorylation site, the mutant shows a slight, but significant, reduction of Ser74 phosphorylation); T3A (site-directed mutagenesis, replacement of the phosphorylation site, the mutant shows a slight, but significant, reduction of Ser74 phosphorylation); T3E (site-directed mutagenesis, replacement of the phosphorylation site, the mutant shows a slight, but significant, reduction of Ser74 phosphorylation)
Cloning: DNA and amino acid sequence determination and analysis, transient expression of His-tagged wild-type and mutants in HEK 293T cells
Names used: dCK

Ohmine, K.; Kawaguchi, K.; Ohtsuki, S.; Motoi, F.; Egawa, S.; Unno, M.; Terasaki, T. Attenuation of phosphorylation by deoxycytidine kinase is key to acquired gemcitabine resistance in a pancreatic cancer cell line: targeted proteomic and metabolomic analyses in PK9 cells (2012), Pharm. Res., 29, 2006-2016.
Organisms: Homo sapiens
Natural substrates and products: ATP + 2',2'-difluorodeoxycytidine -> ADP + 2',2'-difluorodeoxycytidine monophosphate (i.e. gemcitabine, transport and metabolism in vivo, overview); ATP + deoxycytidine -> ADP + dCMP
Substrates and products: ATP + 2',2'-difluorodeoxycytidine -> ADP + 2',2'-difluorodeoxycytidine monophosphate (i.e. gemcitabine)
Cofactors: ATP
Metals and ions: Mg2+ (required)
Function: malfunction (deoxxycytidine kinase inhibition causes gemcitabine resistance, overview); metabolism (2',2'-difluorodeoxycytidine, i.e. gemcitabine, is phosphorylated intracellularly via multiple steps, and the triphosphate inhibits DNA synthesis by interfering with incorporation of endogenous dCTP into DNA, deocycytidine kinase catalyzes the first phosphorylation step, overview)
Source tissue: pancreatic cancer cell; PK-9 cell; RPK-9 cell
pH optimum: 7.4 (assay at)
Temperature optimum: 37 °C (assay at)
Names used: dCK

Toy, G.; Austin, W.R.; Liao, H.I.; Cheng, D.; Singh, A.; Campbell, D.O.; Ishikawa, T.O.; Lehmann, L.W.; Satyamurthy, N.; Phelps, M.E.; Herschman, H.R.; Czernin, J.; Witte, O.N.; Radu, C.G. Requirement for deoxycytidine kinase in T and B lymphocyte development (2010), Proc. Natl. Acad. Sci. USA, 107, 5551-5556.
Organisms: Mus musculus
Natural substrates and products: NTP + deoxycytidine -> NDP + dCMP
Substrates and products: ATP + 1-(2'-deoxy-2'-fluoro-beta-D-arabinofuranosyl)cytosine -> ADP + 1-(2'-deoxy-2'-fluoro-beta-D-arabinofuranosyl)cytosine monophosphate
Function: malfunction (dCK inactivation selectively and profoundly affects T and B cell development, severe impact of dCK inactivation on lymphopoiesis. Inactivation of dCK induces a partial block in B cell development); metabolism (dCK function in the context of cytosolic deoxycytidine metabolism, model, overview); physiological function (deoxycytidine kinase is a rate-limiting enzyme in deoxyribonucleoside salvage, a metabolic pathway that recycles products of DNA degradation. The enzyme phosphorylates and therefore activates nucleoside analogue prodrugs frequently used in cancer, autoimmunity, and viral infections. Normal lymphocyte development critically requires the deoxyribonucleoside salvage pathway)
Source tissue: B-lymphocyte; bone marrow; T-lymphocyte; thymus
Variants: deletion of exon 3 inactivates dCK function. Generation of enzyme knockout mice that show 90fold decrease in thymic cellularity compared to wild-type, lymphocyte numbers in the dCK KO mice are 5 to 13fold below normal values
Names used: dCK

Muthu, P.; Chen, H.X.; Lutz, S. Redesigning human 2'-deoxycytidine kinase enantioselectivity for L-nucleoside analogues as reporters in positron emission tomography (2014), ACS Chem. Biol., 9, 2326-2333.
Organisms: Homo sapiens
Protein: DCK (P27707)
Substrates and products: ATP + deoxycytidine -> ADP + dCMP; ATP + thymidine -> ADP + L-dTMP
Variants: A100V/R104M/D133S (the mutant shows exquisitely high activity for D-deoxycytidine and D-thymidine); A100V/R104M/D133S/E196A (the mutant shows low activity for D-deoxycytidine and D-thymidine); A100V/R104M/D133S/E196L (inactive); A100V/R104M/D133S/F96D (inactive); A100V/R104M/D133S/F96Y (the mutant shows low activity for D-deoxycytidine and D-thymidine); A100V/R104M/D133S/W58E (inactive); A100V/R104M/D133S/W58V (the mutant shows low activity for D-deoxycytidine and D-thymidine); R104M/D133N (the mutant shows low activity for D-deoxycytidine and D-thymidine); R104M/D133N/A138I (inactive); R104M/D133N/L102Y (the mutant shows low activity for D-deoxycytidine and D-thymidine); R104M/D133N/L191A (the mutant shows low activity for D-deoxycytidine and D-thymidine); R104M/D133N/M85Y (the mutant shows low activity for D-deoxycytidine and D-thymidine); R104M/D133N/P89F (inactive); R104M/D133N/V130T (the mutant shows low activity for D-deoxycytidine and D-thymidine); R104M/D133N/V130T/L191A (the mutant shows low activity for D-deoxycytidine and D-thymidine); R104M/D133N/V55E (the mutant shows very low activity for D-deoxycytidine and D-thymidine); R104M/D133N/V55F (the mutant shows very low activity for D-deoxycytidine and D-thymidine); R104M/D133N/V55F/V130T (the mutant shows very low activity for D-deoxycytidine and D-thymidine); R104M/D133N/V55F/V130T/L191A (the mutant shows very low activity for D-deoxycytidine and D-thymidine)
Crystal structure: in complex with 5-methyldeoxycytidine and ADP, hanging drop vapor diffusion method
Cloning: expressed in Escherichia coli BL21(DE3)pLysS cells
Purification: Ni-NTA agarose resin column chromatography
Names used: 2'-deoxycytidine kinase; dCK

Nomme, J.; Murphy, J.M.; Su, Y.; Sansone, N.D.; Armijo, A.L.; Olson, S.T.; Radu, C.; Lavie, A. Structural characterization of new deoxycytidine kinase inhibitors rationalizes the affinity-determining moieties of the molecules (2014), Acta Crystallogr. Sect. D, 70, 68-78.
Organisms: Homo sapiens
Protein: DCK (P27707)
Natural substrates and products: ATP + deoxycytidine -> ADP + dCMP; UTP + deoxycytidine -> UDP + dCMP
Substrates and products: ATP + clofarabine -> ADP + clofarabine 5'-phosphate; ATP + deoxyadenosine -> ADP + dAMP; ATP + deoxyguanosine -> ADP + dGMP; ATP + fludarabine -> ADP + fludarabine 5'-phosphate; ATP + gemcitabine -> ADP + gemcitabine 5'-phosphate; ATP + lamivudine -> ADP + lamivudine 5'-phosphate; UTP + deoxyadenosine -> UDP + dAMP; UTP + deoxyguanosine -> UDP + dGMP
Inhibitors (-): 2-[(2[-[3-(2-fluoroethoxy)-4-methoxyphenyl]-1,3-thiazol-4-yl]methyl)sulfanyl]pyrimidine-4,6-diamine; 2-[([2-[3-(2-fluoroethoxy)-4-methoxyphenyl]-5-methyl-1,3-thiazol-4-yl]methyl)sulfanyl]pyrimidine-4,6-diamine; 2-[([2-[3-(2-fluoroethoxy)-4-methoxyphenyl]-5-propyl-1,3-thiazol-4-yl]methyl)sulfanyl]pyrimidine-4,6-diamine; 2-[([5-ethyl-2-[3-(2-fluoroethoxy)-4-methoxyphenyl]-1,3-thiazol-4-yl]methyl)sulfanyl]pyrimidine-4,6-diamine
IC50: 0.0000167 mM for 2-[([2-[3-(2-fluoroethoxy)-4-methoxyphenyl]-5-propyl-1,3-thiazol-4-yl]methyl)sulfanyl]pyrimidine-4,6-diamine (pH and temperature not specified in the publication); 0.0000227 mM for 2-[([5-ethyl-2-[3-(2-fluoroethoxy)-4-methoxyphenyl]-1,3-thiazol-4-yl]methyl)sulfanyl]pyrimidine-4,6-diamine (pH and temperature not specified in the publication); 0.0000263 mM for 2-[([2-[3-(2-fluoroethoxy)-4-methoxyphenyl]-5-methyl-1,3-thiazol-4-yl]methyl)sulfanyl]pyrimidine-4,6-diamine (pH and temperature not specified in the publication); 0.0007457 mM for 2-[(2[-[3-(2-fluoroethoxy)-4-methoxyphenyl]-1,3-thiazol-4-yl]methyl)sulfanyl]pyrimidine-4,6-diamine (pH and temperature not specified in the publication)
Localisation: cytosol
Subunits: homodimer
Crystal structure: in complex with inhibitors and UDP, hanging drop vapor diffusion method, using 0.9-1.5 M trisodium citrate dehydrate and 25 mM HEPES pH 7.5
Cloning: expressed in Escherichia coli BL21 C41(DE3) cells
Purification: HisTrap nickel-affinity column chromatography and S-200 gel filtration
Names used: dCK

Yamanishi, M.; Narazaki, H.; Asano, T. Melatonin overcomes resistance to clofarabine in two leukemic cell lines by increased expression of deoxycytidine kinase (2015), Exp. Hematol., 43, 207-214.
Organisms: Homo sapiens
Natural substrates and products: NTP + deoxycytidine -> NDP + dCMP
Substrates and products: NTP + clofarabine -> NDP + clofarabine 5'-phosphate
Source tissue: NALM-6 cell; SKW-3 cell
Names used: dCK

Fan, W.; Zhou, Z.Y.; Huang, X.F.; Bao, C.D.; Du, F. Deoxycytidine kinase promotes the migration and invasion of fibroblast-like synoviocytes from rheumatoid arthritis patients (2013), Int. J. Clin. Exp. Pathol., 6, 2733-2744.
Organisms: Homo sapiens
Function: physiological function (deoxycytidine kinase promotes the migration and invasion of fibroblast-like synoviocytes from rheumatoid arthritis patients)
Source tissue: bone marrow; thymus
Names used: dCK

Hao, W.; Yang, L.; Wang, J.; Hsu, C.; Chang, L.; Hsu, K. Facile method for determination of deoxycytidine kinase activity in biological milieus (2014), J. Food Drug Anal., 22, 236-241.
Organisms: Homo sapiens
Substrates and products: ATP + gemcitabine -> ADP + gemcitabine 5'-phosphate
Inhibitors (-): dCTP (about 70% inhibition at 0.2 mM)
Source tissue: HCT-116 cell; HeLa cell; LX-1 cell; MCF-7 cell; RCC 786-O cell
Names used: dCK

Murphy, J.M.; Armijo, A.L.; Nomme, J.; Lee, C.H.; Smith, Q.A.; Li, Z.; Campbell, D.O.; Liao, H.I.; Nathanson, D.A.; Austin, W.R.; Lee, J.T.; Darvish, R.; Wei, L.; Wang, J.; Su, Y.; Damoiseaux, R.; Sadeghi, S.; Phelps, M.E.; Herschman, H.R.; Czernin, J.; Alexandrova, A.N.; Jung, M.E.; Lavie, A.; Radu, C.G. Development of new deoxycytidine kinase inhibitors and noninvasive in vivo evaluation using positron emission tomography (2013), J. Med. Chem., 56, 6696-6708.
Organisms: Homo sapiens
Protein: DCK (P27707)
Natural substrates and products: ATP + deoxycytidine -> ADP + dCMP
Substrates and products: ATP + 1-(2'-deoxy-2'-fluoro-beta-D-arabinofuranosyl)cytosine -> ADP + 1-(2'-deoxy-2'-fluoro-beta-D-arabinofuranosyl)cytosine 5'-phosphate
Inhibitors (-): 1-(5-(4-(((4,6-diaminopyrimidin-2-yl)thio)methyl)-5-propylthiazol-2-yl)-2-methoxyphenoxy)-2-methylpropan-2-ol; 1-[5-(4-[[(4,6-diaminopyrimidin-2-yl)sulfanyl]methyl]-5-propyl-1,3-thiazol-2-yl)-2-methoxyphenoxy]propan-2-ol; 2,2'-[[4-(4-[[(4,6-diaminopyrimidin-2-yl)sulfanyl]methyl]-5-propyl-1,3-thiazol-2-yl)-1,2-phenylene]bis(oxy)]di(ethan-1-ol); 2-(((2-(3-(2-fluoroethoxy)-4-methoxyphenyl)-5-methylthiazol-4-yl)methyl)thio)pyrimidine-4,6-diamine; 2-(((2-(3-(2-fluoroethoxy)-4-methoxyphenyl)-5-propylthiazol-4-yl)methyl)thio)pyrimidine-4,6-diamine; 2-([[2-(3,5-difluorophenyl)-1,3-thiazol-4-yl]methyl]sulfanyl)pyrimidine-4,6-diamine; 2-([[2-(3-fluorophenyl)-1,3-thiazol-4-yl]methyl]sulfanyl)pyrimidine-4,6-diamine; 2-([[2-(3-methoxyphenyl)-1,3-thiazol-4-yl]methyl]sulfanyl)pyrimidine-4,6-diamine; 2-([[2-(4-ethoxy-3-methoxyphenyl)-1,3-thiazol-4-yl]methyl]sulfanyl)pyrimidine-4,6-diamine; 2-([[2-(4-fluorophenyl)-1,3-thiazol-4-yl]methyl]sulfanyl)pyrimidine-4,6-diamine; 2-([[2-(4-methoxyphenyl)-1,3-thiazol-4-yl]methyl]sulfanyl)pyrimidine; 2-([[2-(4-methoxyphenyl)-1,3-thiazol-4-yl]methyl]sulfanyl)pyrimidine-4,6-diamine; 2-([[2-(4-methylphenyl)-1,3-thiazol-4-yl]methyl]sulfanyl)pyrimidine-4,6-diamine; 2-([[2-(5-bromo-2-methoxyphenyl)-1,3-thiazol-4-yl]methyl]sulfanyl)pyrimidine-4,6-diamine; 2-[([2-[3-(2-fluoroethoxy)-4-(fluoromethoxy)phenyl]-1,3-thiazol-4-yl]methyl)sulfanyl]pyrimidine-4,6-diamine; 2-[([2-[3-(2-fluoroethoxy)-4-methoxyphenyl]-1,3-thiazol-4-yl]methyl)sulfanyl]pyrimidine-4,6-diamine; 2-[([2-[3-(2-fluoroethoxy)-4-methylphenyl]-1,3-thiazol-4-yl]methyl)sulfanyl]pyrimidine-4,6-diamine; 2-[([2-[3-(3-fluoropropoxy)-4-methoxyphenyl]-1,3-thiazol-4-yl]methyl)sulfanyl]pyrimidine-4,6-diamine; 2-[([2-[4-(2-fluoroethoxy)-2-methoxyphenyl]-1,3-thiazol-4-yl]methyl)sulfanyl]pyrimidine-4,6-diamine; 2-[([2-[4-(2-fluoroethoxy)-3-methoxyphenyl]-1,3-thiazol-4-yl]methyl)sulfanyl]pyrimidine-4,6-diamine; 2-[([2-[4-ethoxy-3-(2-fluoroethoxy)phenyl]-1,3-thiazol-4-yl]methyl)sulfanyl]pyrimidine-4,6-diamine; 2-[([2-[5-(2-fluoroethoxy)-2-methoxyphenyl]-1,3-thiazol-4-yl]methyl)sulfanyl]pyrimidine-4,6-diamine; 2-[3-(4-[[(4,6-diaminopyrimidin-2-yl)sulfanyl]methyl]-5-propyl-1,3-thiazol-2-yl)-5-fluorophenoxy]ethan-1-ol; 2-[3-(4-[[(4,6-diaminopyrimidin-2-yl)sulfanyl]methyl]-5-propyl-1,3-thiazol-2-yl)phenoxy]ethan-1-ol; 2-[5-(4-[[(4,6-diaminopyrimidin-2-yl)sulfanyl]methyl]-5-propyl-1,3-thiazol-2-yl)-2-fluorophenoxy]ethan-1-ol; 2-[5-(4-[[(4,6-diaminopyrimidin-2-yl)sulfanyl]methyl]-5-propyl-1,3-thiazol-2-yl)-2-methoxyphenoxy]ethan-1-ol; 2-[5-(4-[[(4-aminopyrimidin-2-yl)sulfanyl]methyl]-5-propyl-1,3-thiazol-2-yl)-2-methoxyphenoxy]ethan-1-ol; 2-[[(2-phenyl-1,3-thiazol-4-yl)methyl]sulfanyl]pyrimidine; 3-[5-(4-[[(4,6-diaminopyrimidin-2-yl)sulfanyl]methyl]-5-propyl-1,3-thiazol-2-yl)-2-methoxyphenoxy]propan-1-ol; 5-(4-[[(4,6-diaminopyrimidin-2-yl)sulfanyl]methyl]-5-propyl-1,3-thiazol-2-yl)-2-methoxyphenol; N-(2-(5-(4-(((4,6-diaminopyrimidin-2-yl)thio)methyl)-5-propylthiazol-2-yl)-2-methoxyphenoxy)ethyl)methanesulfonamide; N-[2-[3-(4-[[(4,6-diaminopyrimidin-2-yl)sulfanyl]methyl]-5-propyl-1,3-thiazol-2-yl)-5-fluorophenoxy]ethyl]methanesulfonamide; N-[2-[3-(4-[[(4,6-diaminopyrimidin-2-yl)sulfanyl]methyl]-5-propyl-1,3-thiazol-2-yl)phenoxy]ethyl]methanesulfonamide
Ki: 0.0000005 mM for N-(2-(5-(4-(((4,6-diaminopyrimidin-2-yl)thio)methyl)-5-propylthiazol-2-yl)-2-methoxyphenoxy)ethyl)methanesulfonamide (at pH 7.6 and 37°C); 0.0000008 mM for 1-(5-(4-(((4,6-diaminopyrimidin-2-yl)thio)methyl)-5-propylthiazol-2-yl)-2-methoxyphenoxy)-2-methylpropan-2-ol (at pH 7.6 and 37°C); 0.0000015 mM for 2-(((2-(3-(2-fluoroethoxy)-4-methoxyphenyl)-5-propylthiazol-4-yl)methyl)thio)pyrimidine-4,6-diamine (at pH 7.6 and 37°C); 0.0000095 mM for 2-(((2-(3-(2-fluoroethoxy)-4-methoxyphenyl)-5-methylthiazol-4-yl)methyl)thio)pyrimidine-4,6-diamine (at pH 7.6 and 37°C)
IC50: 0.00112 mM for 2-([[2-(4-ethoxy-3-methoxyphenyl)-1,3-thiazol-4-yl]methyl]sulfanyl)pyrimidine-4,6-diamine (at pH 7.6 and 37°C); 0.00167 mM for 2-([[2-(3-methoxyphenyl)-1,3-thiazol-4-yl]methyl]sulfanyl)pyrimidine-4,6-diamine (at pH 7.6 and 37°C); 0.00176 mM for 2-([[2-(5-bromo-2-methoxyphenyl)-1,3-thiazol-4-yl]methyl]sulfanyl)pyrimidine-4,6-diamine (at pH 7.6 and 37°C); 0.00202 mM for 2-([[2-(4-methoxyphenyl)-1,3-thiazol-4-yl]methyl]sulfanyl)pyrimidine-4,6-diamine (at pH 7.6 and 37°C); 0.00232 mM for 2-([[2-(4-methylphenyl)-1,3-thiazol-4-yl]methyl]sulfanyl)pyrimidine-4,6-diamine (at pH 7.6 and 37°C); 0.1 mM for 2-[[(2-phenyl-1,3-thiazol-4-yl)methyl]sulfanyl]pyrimidine (IC50 above 0.1 mM, at pH 7.6 and 37°C); 0.1 mM for 2-([[2-(4-methoxyphenyl)-1,3-thiazol-4-yl]methyl]sulfanyl)pyrimidine (IC50 above 0.1 mM, at pH 7.6 and 37°C)
Crystal structure: in complex with inhibitors 2-(((2-(3-(2-fluoroethoxy)-4-methoxyphenyl)-5-methylthiazol-4-yl)methyl)thio)pyrimidine-4,6-diamine and 1-(5-(4-(((4,6-diaminopyrimidin-2-yl)thio)methyl)-5-propylthiazol-2-yl)-2-methoxyphenoxy)-2-methylpropan-2-ol , hanging drop vapor diffusion method, using 0.9-1.5 M trisodium citrate dehydrate and 25 mM HEPES (pH 7.5), at 12°C
Names used: dCK

Gao, J.; Zhang, Y.; Wan, X.; Yang, X.; Yu, H.; Xu, J. Expression and enzymatic activity analysis of deoxycytidine kinase in silk worm larvae using dual promoters BmNPV/Bac-to-Bac system (2014), J. Pure Appl. Microbiol., 8, 1837-1844.
Organisms: Bombyx mori
Natural substrates and products: NTP + deoxycytidine -> NDP + dCMP
Source tissue: larva
Cloning: expressed with a baculovirus expression system
Purification: Ni-NTA column chromatography
Names used: dCK

Coulibaly, S.T.; Rossolillo, P.; Winter, F.; Kretzschmar, F.K.; Braye, M.; Martin, D.P.; Lener, D.; Negroni, M. Potent sensitisation of cancer cells to anticancer drugs by a quadruple mutant of the human deoxycytidine kinase (2015), PLoS ONE, 10, e0140741.
Organisms: Homo sapiens
Natural substrates and products: NTP + deoxycytidine -> NDP + dCMP
Substrates and products: NTP + cytarabine -> ?; NTP + gemcitabine -> ?
KM: 0.00542 mM for deoxycytidine (wild type enzyme, pH and temperature not specified in the publication); 0.0282 mM for cytarabine (wild type enzyme, pH and temperature not specified in the publication); 0.0467 mM for gemcitabine (wild type enzyme, pH and temperature not specified in the publication)
kcat: 0.035 s-1 for deoxycytidine (wild type enzyme, pH and temperature not specified in the publication); 0.38 s-1 for cytarabine (wild type enzyme, pH and temperature not specified in the publication); 0.57 s-1 for gemcitabine (wild type enzyme, pH and temperature not specified in the publication)
kcat/KM: 6.46 mM-1 s-1 for deoxycytidine (wild type enzyme, pH and temperature not specified in the publication); 12.21 mM-1 s-1 for gemcitabine (wild type enzyme, pH and temperature not specified in the publication); 13.48 mM-1 s-1 for cytarabine (wild type enzyme, pH and temperature not specified in the publication)
Source tissue: HEK-293T cell
Subunits: homodimer
Cloning: expressed in Escherichia coli BL21 DE3 pLysE cells
Purification: His-Trap TM column chromatography and Sephacryl S-200 gel filtration
Names used: dCK

Koduvayur, S.P.; Su, Y.; Kay, B.K.; Lavie, A. Targeted delivery of deoxycytidine kinase to Her2-positive cells enhances the efficacy of the nucleoside analog fludarabine (2016), PLoS ONE, 11, e0157114.
Organisms: Homo sapiens
Source tissue: BT-474 cell (BT-474-JB cell line, Memorial Sloan Kettering Cancer Center); JIMT-1 cell; MCF-7 cell; SK-OV-3 cell
Subunits: x * 40000, SDS-PAGE
Molecular weight: 40000 Da (x * 40000, SDS-PAGE)
Cloning: expressed in Escherichia coli BL21(DE3) cells
Purification: HisTrap column chromatography
Names used: dCK

Hellendahl, K.; Kamel, S.; Wetterwald, A.; Neubauer, P.; Wagner, A. Human deoxycytidine kinase is a valuable biocatalyst for the synthesis of nucleotide analogues (2019), Catalysts, 9, 997 .
Organisms: Homo sapiens
Protein: DCK (P27707)
Natural substrates and products: NTP + deoxycytidine -> NDP + dCMP
Substrates and products: ATP + fludarabine -> ADP + fludarabine 5'-phosphate (53% conversion); GTP + arabinosyl-adenine -> GDP + arabinosyl-adenine 5'-phosphate; GTP + azacytidine -> GDP + azacytidine 5'-phosphate; GTP + cladribine -> GDP + cladribine 5'-phosphate; GTP + clofarabine -> GDP + clofarabine 5'-phosphate; GTP + fludarabine -> GDP + fludarabine 5'-phosphate (54% conversion); GTP + gemcitabine -> GDP + gemcitabine 5'-phosphate; GTP + lamivudine -> GDP + lamivudine 5'-phosphate; the enzyme shows no activity with zidovudine, stavudine, iodoxuridine, thymidine and deoxyuridine; UTP + fludarabine -> UDP + fludarabine 5'-phosphate (13% conversion)
Metals and ions: Mg2+ (10 mM used in assay conditions)
Subunits: x * 34500, SDS-PAGE
Cloning: expressed in Escherichia coli BL21 cells
Purification: Ni-NTA column chromatography
Names used: dCK

Degwert, N.; Latuske, E.; Vohwinkel, G.; Stamm, H.; Klokow, M.; Bokemeyer, C.; Fiedler, W.; Wellbrock, J. Deoxycytidine kinase is downregulated under hypoxic conditions and confers resistance against cytarabine in acute myeloid leukaemia (2016), Eur. J. Haematol., 97, 239-244 .
Organisms: Homo sapiens
Protein: DCK (P27707)
Substrates and products: NTP + cytarabine -> NDP + cytarabine 5'-phosphate
Function: physiological function (the enzyme confers resistance against cytarabine in acute myeloid leukaemia)
Expression: down-regulated (the enzyme is downregulated under hypoxic conditions)
Source tissue: acute myeloid leukemia cell; HL-60 cell; Kasumi-1 cell; KG-1 cell; MOLM-13 cell; MV-4-11 cell; OCI-AML5 cell; OCI-M1 cell
Names used: dCK

Zhong, R.; Xin, R.; Chen, Z.; Liang, N.; Liu, Y.; Ma, S.; Liu, X. The role of deoxycytidine kinase (dCK) in radiation-induced cell death (2016), Int. J. Mol. Sci., 17, 1939 .
Organisms: Homo sapiens
Protein: DCK (P27707)
Natural substrates and products: NTP + deoxycytidine -> NDP + dCMP
Function: physiological function (the phosphorylated and activated enzyme can inhibit ionizing radiation-induced cell death including apoptosis and mitotic catastrophe, and promote ionizing radiation-induced autophagy through PI3K/Akt/mTOR pathway. The enzyme is required for the G2/M cell cycle checkpoint and to protect cells against mitotic catastrophe)
Source tissue: HeLa cell
Post-translational modification: phosphoprotein (the enzyme is phosphorylated on serine 74 by the ataxia-telangiectasia mutated kinase)
Variants: S74A (the mutation abrogates phosphorylation of the protein. The ratio of phospho-Akt/Akt, phospho-mTOR/mTOR, phospho-P70S6K/P70S6K does not significantly decrease in mutant cells following ionizing radiation treatment); S74E (the mutation mimics phosphorylation of the protein. The ratio of phospho-Akt/Akt, phospho-mTOR/mTOR, phospho-P70S6K/P70S6K significantly decreases in mutant cells following ionizing radiation treatment)
Names used: dCK